MNXR179522: RXN-8093

Reaction: (2E)-geranial + O2 = geranate + H2O2
Not balanced or not checked.

The same reaction in each source database:
- ModelSEED rxn30946 (RXN-8093; reac_1013): O2 + Geranial = H2O2 + Geranic acid
